A KEGG ortholog group

This ortholog is MFS transporter, Pht family, lysosomal dipeptide transporter.
KEGG ortholog K28023
Symbol: MFSD1

Genes in model organisms
Homo sapiens (human): MFSD1
Mus musculus (house mouse): Mfsd1
Drosophila melanogaster (fruit fly): CG12194, mrva
Rattus norvegicus (rat): Mfsd1
